Summary of the signaling pathway that connects neuropeptides to the AR
Neuropeptide-Induced Androgen Independence in Prostate Cancer Cells: Roles of Nonreceptor Tyrosine Kinases Etk/Bmx,  Src, and Focal Adhesion Kinase. Li-Fen Lee, et al. Mol Cell Biol. 2001 Dec;21(24):8385-8397. PMC100003, FIG. 11
